MNXR199933: ceramide phosphoethanolamine synthase

Reaction: CMP (MNXM1103302) + a ceramide phosphorylethanolamine (MNXM1562789) + H(+) (MNXM1) = CDP-ethanolamine (MNXM1103456) + a ceramide (MNXM1106782)
Mass and charge balanced.
Compounds:
- CMP (MNXM1103302; chebi:60377), C9H12N3O8P, charge -2, SMILES NC1=NC(=O)N([C@@H]2O[C@H](COP(=O)([O-])[O-])[C@@H](O)[C@H]2O)C=C1
- a ceramide phosphorylethanolamine (MNXM1562789; metacycM:Ceramide-Phosphoethanolamines), C6H13N2O6P*2, charge 0, SMILES [*]C(=O)N[C@@H](COP(=O)([O-])OCC[NH3+])[C@@H]([*])O
- H(+) (MNXM1; mnx:PROTON), H, charge 1, SMILES [H+]
- CDP-ethanolamine (MNXM1103456; chebi:57876), C11H19N4O11P2, charge -1, SMILES NC1=NC(=O)N([C@@H]2O[C@H](COP(=O)([O-])OP(=O)([O-])OCC[NH3+])[C@@H](O)[C@H]2O)C=C1
- a ceramide (MNXM1106782; metacycM:Ceramides), C4H7NO3*2, charge 0, SMILES [*]C(=O)N[C@@H](CO)[C@@H]([*])O
EC numbers: 2.7.8.48 (ceramide phosphoethanolamine synthase)

The same reaction in each source database:
- MetaCyc RXN-23273: CDP-ethanolamine + a ceramide => a ceramide phosphorylethanolamine + CMP + H+
